VpsR regulon
Vibrio cholerae O1 biovar El Tor str. N16961, CollecTF

Regulator gene: Q9KU59

Activated targets (3):
- VC2647: site TTTTCATTATTGAGAATA at NC_002505.1:2821208-2821225, Consensus search, EMSA, Luciferase reporter assay [PMID:21926235 ], PMID 21926235
- VCA0952: site TTCTTAATATTGAGAAGG at NC_002506.1:902240-902257, Consensus search, Luciferase reporter assay [PMID:21926235 ], PMID 21926235
- VC0934: site GTCTTAGAATTGATGCAGATA at NC_002505.1:999132-999152, Comparative genomics search, DNAse footprinting, EMSA, Luciferase reporter assay, Motif-discovery, Site directed mutagenesis, Visual sequence inspection, PMID 25622616; site GAATTATTTTTGAGAAAAGTA at NC_002505.1:998851-998871, Comparative genomics search, DNAse footprinting, EMSA, Luciferase reporter assay, Motif-discovery, Site directed mutagenesis, Visual sequence inspection, PMID 25622616; site GTATTACATTTTGGATTTACA at NC_002505.1:998874-998894, Comparative genomics search, DNAse footprinting, EMSA, Luciferase reporter assay, Motif-discovery, Site directed mutagenesis, Visual sequence inspection, PMID 25622616
